Pathway: XMP biosynthesis via salvage pathway
Organism: Escherichia coli (strain K12)

Class: Purine metabolism

Sub-pathway: XMP from xanthine
Step 1 of 1: Xanthine-guanine phosphoribosyltransferase, gene gpt (b0238), UniProt P0A9M5, EC 2.4.2.-, 2.4.2.22
  guanine + 5-phospho-alpha-D-ribose 1-diphosphate => GMP + diphosphate [RHEA:25424] PMID:3886014, PMID:9100006
  xanthine + 5-phospho-alpha-D-ribose 1-diphosphate => XMP + diphosphate [RHEA:10800] PMID:3886014, PMID:9100006
  hypoxanthine + 5-phospho-alpha-D-ribose 1-diphosphate => IMP + diphosphate [RHEA:17973] PMID:3886014, PMID:9100006
  Cofactors: Mg(2+)
  Regulation: Inhibited by thioguanine, GMP and, to a lesser extent, by thioxanthine, azaxanthine and azaguanine (PubMed:3886014). Highly inhibited by nucleoside phosphonates, which are product analogs (PubMed:23927482).
  Location: Cell inner membrane; Peripheral membrane protein
  Function: Purine salvage pathway enzyme that catalyzes the transfer of the ribosyl-5-phosphate group from 5-phospho-alpha-D-ribose 1-diphosphate (PRPP) to the N9 position of the 6-oxopurines guanine and xanthine to form the corresponding ribonucleotides GMP (guanosine 5'-monophosphate) and XMP (xanthosine 5'-monophosphate), with the release of PPi. To a lesser extent, also acts on hypoxanthine (PubMed:3886014, PubMed:9100006). Does not ribophosphorylate adenine (PubMed:3886014).
  Evidence for the pathway: curator inference (PMID:9100006)
